Left side:
- guanosine (inside): CHEBI:16750; formula C10H13N5O5, charge 0; SMILES Nc1nc2c(ncn2[C@@H]2O[C@H](CO)[C@@H](O)[C@H]2O)c(=O)[nH]1
Right side:
- guanosine (outside): CHEBI:16750; formula C10H13N5O5, charge 0; SMILES Nc1nc2c(ncn2[C@@H]2O[C@H](CO)[C@@H](O)[C@H]2O)c(=O)[nH]1
Reaction SMILES (left to right): NC1=NC2=C(N=CN2[C@@H]2O[C@H](CO)[C@@H](O)[C@H]2O)C(=O)N1>>NC1=NC2=C(N=CN2[C@@H]2O[C@H](CO)[C@@H](O)[C@H]2O)C(=O)N1
Status: approved, transport across a membrane, chemically balanced.

Enzymes curated in Swiss-Prot (22 proteins, 12 organisms):
- Crithidia fasciculata: Nucleoside transporter 2 (Q9GTP4; experimental; PMID:15694482)
- Homo sapiens (Human): SLC29A2, Equilibrative nucleoside transporter 2 (Q14542; physiological direction left-to-right and right-to-left; experimental; PMID:16214850); SLC29A1, Equilibrative nucleoside transporter 1 (Q99808; experimental; PMID:10722669); SLC29A3, Equilibrative nucleoside transporter 3 (Q9BZD2; experimental; PMID:19164483, PMID:28729424); SLC22A7, Solute carrier family 22 member 7 (Q9Y694; experimental; PMID:18216183)
- Plasmodium falciparum (isolate 3D7): NT1, Nucleoside transporter 1 (Q8IDM6; experimental; PMID:10861212, PMID:18639591)
- Bos taurus (Bovine): SLC29A3, Equilibrative nucleoside transporter 3 (A1A4N1; by similarity); SLC22A7, Solute carrier family 22 member 7 (A6QLW8; by similarity)
- Escherichia coli (strain K12): punC, Purine nucleoside transporter (P37597; curator inference; PMID:34413462)
- Mus musculus (Mouse): Slc29a2, Equilibrative nucleoside transporter 2 (Q61672; physiological direction left-to-right and right-to-left; by similarity); Slc22a7, Solute carrier family 22 member 7 (Q91WU2; by similarity); Slc29a3, Equilibrative nucleoside transporter 3 (Q99P65; by similarity); Slc29a1, Equilibrative nucleoside transporter 1 (Q9JIM1; by similarity)
- Oryctolagus cuniculus (Rabbit): SLC22A7, Solute carrier family 22 member 7 (Q3YAW7; by similarity)
- Plasmodium berghei (strain Anka): NT1, Nucleoside transporter 1 (A0A509AYF4; physiological direction right-to-left; by similarity)
- Plasmodium vivax (strain Salvador I): NT1, Nucleoside transporter 1 (A5K8B0; physiological direction right-to-left; by similarity)
- Pongo abelii (Sumatran orangutan) (Pongo pygmaeus abelii): SLC22A7, Solute carrier family 22 member 7 (Q5R540; by similarity)
- Rattus norvegicus (Rat): Slc29a1, Equilibrative nucleoside transporter 1 (O54698; by similarity); Slc29a2, Equilibrative nucleoside transporter 2 (O54699; physiological direction left-to-right and right-to-left; by similarity); Slc22a7, Solute carrier family 22 member 7 (Q5RLM2; by similarity); Slc29a3, Equilibrative nucleoside transporter 3 (Q80WK7; by similarity)
- Sus scrofa (Pig): SLC22A7, Solute carrier family 22 member 7 (Q1RPP5; by similarity)

Literature: PMID:19164483, PMID:10722669, PMID:18216183, PMID:10861212, PMID:18639591

These participants make up RHEA:75371: guanosine(in) = guanosine(out)
Cross-references: Reactome R-HSA-109527.3; Reactome R-HSA-109529.3; Reactome R-HSA-109534.4; Reactome R-HSA-109536.4; Reactome R-HSA-727749.3; Reactome R-HSA-727767.3
